A40926 biosynthetic gene cluster (DoBISCUIT) (part 3 of 3)

strain ATCC 39727

- dbv27 (A4092_00330, AJ561198 64354-65187, +): putative SAM-dependent N-methyltransferase. Hpg1; 3.2 modification methylation; EC 2.1.1.-
  PMID 12837387: The gene cluster for the biosynthesis of the glycopeptide antibiotic A40926 by nonomuraea species. (Chem Biol. , 2003) PMID 17873036: Phosphate-controlled regulator for the biosynthesis of the dalbavancin precursor A40926. (J Bacteriol. , 2007) PMID 25986904: Two Master Switch Regulators Trigger A40926 Biosynthesis in Nonomuraea sp. Strain ATCC 39727. (J Bacteriol. , 2015) Curator's comment: [PMID: 12837387](2003) Nonomuraea sp. ATCC39727由来A40926生合成gene clusterの同定論文。 A40926は半合成グリコペプチドdalbavancin (BI397 or MDL 62,397)の前駆体。 dbv ORF27: methyltransferase 配列解析のみ。cep methyltransferaseへの高い関係性から、末端p-hydroxyphenylglycine (HPG)残基のN-メチル化を触媒しそうだと述べられている。 ----- このORFの発現調節についての報告 [PMID: 17873036](2007) RT-PCRとその産物のシークエンスで、dbv24-dbv28が同時転写されることを確認。 リン酸による遺伝子発現への影響がRT-PCRで調査されている。dbv25 と dbv28は影響を受けない。 -- [PMID: 25986904](2015) dbv clusterにあるregulatory genes dbv3, dbv4, dbv6についての調査。 dbv3の不活化株と過剰発現株からRNAを抽出してqRT-PCR解析した結果と既に確立されているオペロン構造から、Dbv3は6つのオペロン(dbv2-dbv1, dbv14-dbv8, dbv17-dbv15, dbv21-dbv20, dbv24-dbv28, dbv30-dbv35)と4つのmonocistronic transcription units dbv4, dbv29, dbv36, dbv37のpositive regulatorとして働くことが示された。 Related Reference ACC O52805 NITE Chlor_00170 PmId PMID 19389626: Structure and function of the glycopeptide N-methyltransferase MtfA, a tool for the biosynthesis of modified glycopeptide antibiotics. (Chem Biol. , 2009) Curator's comment: BLAST id58% Amycolatopsis orientalis (Nocardia orientalis) PCZA361.24 Orf16/MtfAに相当するentry. --- [PMIDなし]Expression and assay 
- dbv28 (A4092_00340, AJ561198 65248-66843, +): putative hydroxylase. Bht; 3.1 modification hydroxylation
  PMID 12837387: The gene cluster for the biosynthesis of the glycopeptide antibiotic A40926 by nonomuraea species. (Chem Biol. , 2003) PMID 16499611: A derivative of the glycopeptide A40926 produced by inactivation of the beta-hydroxylase gene in Nonomuraea sp. ATCC39727. (FEMS Microbiol Lett. , 2006) PMID 17873036: Phosphate-controlled regulator for the biosynthesis of the dalbavancin precursor A40926. (J Bacteriol. , 2007) PMID 25986904: Two Master Switch Regulators Trigger A40926 Biosynthesis in Nonomuraea sp. Strain ATCC 39727. (J Bacteriol. , 2015) Curator's comment: [PMID: 12837387](2003) Nonomuraea species ATCC39727由来A40926生合成gene clusterの同定論文。 dbv ORF28: beta-hydroxylase balhimycin, chloroeremomycinの生合成において、Tyr → beta-hydroxytyrosine(Bht)への変換には3つの酵素を必要とするが、dbv and sta clustersには対応する遺伝子のhomologsがない。その代わり、beta-hydroxylateされたAA残基を骨格に含むchloramphenicol and ramoplanin clustersにhomologsがあるORF28を含む。配列解析のみ。 --- [PMID: 16499611](2006) ORF28はputative hydroxylaseをコードする。ORF28のmutantはtyrosine部分でbeta-OH基を欠いているA40926のdesoxyderivativeを産生したので、ORF28がBht残基の形成に実際に関与することが実証された。また、このmutantに遊離Bhtを与えてもA40926産生は回復しないため、NRPS module 6の基質がBhtではなく遊離Tyrである可能性が示唆されるが、chlorinated Bhtである可能性も除外はできていない。 --- [PMID: 17873036](2007) RT-PCRとその産物のシークエンスで、dbv24-dbv28が同時転写されることを確認。 リン酸による遺伝子発現への影響がRT-PCRで調査されている。dbv25 と dbv28は影響を受けない。 --- [PMID: 25986904](2015) dbv clusterにあるregulatory genes dbv3, dbv4, dbv6についての調査。 dbv3の不活化株と過剰発現株からRNAを抽出してqRT-PCR解析した結果と既に確立されているオペロン構造から、Dbv3は6つのオペロン(dbv2-dbv1, dbv14-dbv8, dbv
- dbv29 (A4092_00350, AJ561198 68647-67076, -): FMN-dependent oxidase. N-acyl-aminoglucuronic acid moiety; 3.3 modification reduction
  PMID 12837387: The gene cluster for the biosynthesis of the glycopeptide antibiotic A40926 by nonomuraea species. (Chem Biol. , 2003) PMID 17873036: Phosphate-controlled regulator for the biosynthesis of the dalbavancin precursor A40926. (J Bacteriol. , 2007) PMID 17935335: A unique flavin mononucleotide-linked primary alcohol oxidase for glycopeptide A40926 maturation. (J Am Chem Soc. , 2007) PMID 21478878: Interception of teicoplanin oxidation intermediates yields new antimicrobial scaffolds. (Nat Chem Biol. , 2011) PMID 25885959: Addendum: Interception of teicoplanin oxidation intermediates yields new antimicrobial scaffolds. (Nat Chem Biol. , 2015) PMID 25986904: Two Master Switch Regulators Trigger A40926 Biosynthesis in Nonomuraea sp. Strain ATCC 39727. (J Bacteriol. , 2015) Curator's comment: [PMID: 12837387](2003) Nonomuraea sp. ATCC39727由来A40926生合成gene clusterの同定論文。 A40926は半合成グリコペプチドdalbavancin (BI397 or MDL 62,397)の前駆体。 dbv ORF29: hexose oxidase 配列解析のみ。glucosamine部分の酸化を支配すると考えられている。また、N末にシグナル配列が推定されることから、ORF29産物を分泌され、酸化は細胞質外で起こると示唆される。 --- [PMID: 17935335](2007) Dbv29が、N-acyl glucosaminyl部分のC-6を酸化してN-acyl aminoglucuronic acidにする、FMN-dependent primary alcohol glycopeptide hexose oxidaseであると報告している。 --- [PMID: 21478878](2011) [PMID: 25885959](2015) Dbv29の構造的、生化学的調査。 ----- このORFの発現調節についての報告 [PMID: 17873036](2007) リン酸による遺伝子発現への影響がRT-PCR と real-time RT-PCRで調査されている。dbv29は影響を受けない。 -- [PMID: 25986904](2015) dbv clusterにあるregulatory genes dbv3, dbv4, dbv6についての調査。 dbv3の不活化株と過剰
- dbv30 (A4092_00360, AJ561198 69089-69514, +): hypothetical protein. 5.4 hypothetical protein
  PMID 12837387: The gene cluster for the biosynthesis of the glycopeptide antibiotic A40926 by nonomuraea species. (Chem Biol. , 2003) PMID 17873036: Phosphate-controlled regulator for the biosynthesis of the dalbavancin precursor A40926. (J Bacteriol. , 2007) PMID 25986904: Two Master Switch Regulators Trigger A40926 Biosynthesis in Nonomuraea sp. Strain ATCC 39727. (J Bacteriol. , 2015) Curator's comment: [PMID: 12837387](2003) Nonomuraea sp. ATCC39727由来A40926生合成gene clusterの同定論文。 A40926は半合成グリコペプチドdalbavancin (BI397 or MDL 62,397)の前駆体。 dbv ORF30: 4HB-CoA thioesterase 配列解析のみ。 ----- このORFの発現調節についての報告 [PMID: 17873036](2007) dalbavancinの前駆体であるグリコペプチドA40926の生合成gene(dbv) clusterでコードされるDbv4は、putative helix-turn-helix DNA-binding motifを示し、S. griseusにおいてstreptomycin生合成のtranscriptional activatorであるStrRと配列が似ている。 dbv14-dbv8 and dbv30-dbv35 operonsとdbv4の発現は、リン酸によってnegativeに影響されることがRT-PCR と real-time RT-PCRにより確認された。 Dbv4をN末His-tagタンパクとして発現、精製。Dbv4とDbv4 ortholog Bbrは、dbv14 と dbv30のpromoterに結合したが、dbv4の上流には結合しなかった。また、Dbv4はbal clusterにある5つのBbr binding sitesのうち2つ(bbr, oxyA)に結合した。 よって、リン酸が調節するregulator Dbv4は、A40926生合成で2つの重要なステップ(3,5-dihydroxyphenylglycine生合成とheptapeptide骨格での仕立て反応)を支配する。 -- [PMID: 25986904](2015) dbv clusterにあるregulatory genes dbv3, dbv4, dbv6についての調査。 これら遺伝子の転写は、培地でのA40926検出よりずっと早くから増加される。最も増えるのはdbv4。 dbv3, dbv4, dbv6のdisruption mutantを作成。dbv3 と dbv4 の不活化はA40926産生を消失したが、dbv6の不活化では影響がなかった。dbv4 mutantでのdbv3とdbv6の転写に変化はないが、dbv14とdbv30の転写は大きく減った(data not shown)。 dbv3の不活化株と過剰発現株からRNA
- dbv31 dpgA (A4092_00370, AJ561198 69671-70789, +): polyketide synthase. type III PKS Dpg; 1.1 PKS
  modules and substrates: B1
  domain order (lower case is inactive): CHS
  PMID 12837387: The gene cluster for the biosynthesis of the glycopeptide antibiotic A40926 by nonomuraea species. (Chem Biol. , 2003) PMID 17873036: Phosphate-controlled regulator for the biosynthesis of the dalbavancin precursor A40926. (J Bacteriol. , 2007) PMID 25986904: Two Master Switch Regulators Trigger A40926 Biosynthesis in Nonomuraea sp. Strain ATCC 39727. (J Bacteriol. , 2015) Curator's comment: [PMID: 12837387](2003) Nonomuraea sp. ATCC39727由来A40926生合成gene clusterの同定論文。 A40926は半合成グリコペプチドdalbavancin (BI397 or MDL 62,397)の前駆体。 dbv ORF31: DpgA 配列解析のみ。ORFs 31-34は、dihydroxyphenylglycine (DPG)形成に必要なDpgA-Dと密接に関連している。 ----- このORFの発現を調節するタンパクについての報告 [PMID: 17873036](2007) dalbavancinの前駆体であるグリコペプチドA40926の生合成gene(dbv) clusterでコードされるDbv4は、putative helix-turn-helix DNA-binding motifを示し、S. griseusにおいてstreptomycin生合成のtranscriptional activatorであるStrRと配列が似ている。 dbv14-dbv8 and dbv30-dbv35 operonsとdbv4の発現は、リン酸によってnegativeに影響されることがRT-PCR と real-time RT-PCRにより確認された。 Dbv4をN末His-tagタンパクとして発現、精製。Dbv4とDbv4 ortholog Bbrは、dbv14 and dbv30のpromotersに結合したが、dbv4の上流には結合しなかった。また、Dbv4はbal clusterにある5つのBbr binding sitesのうち2つ(bbr, oxyA)に結合した。 よって、リン酸が調節するregulator Dbv4は、A40926生合成で2つの重要なステップ(3,5-dihydroxyphenylglycine生合成とheptapeptide骨格での仕立て反応)を支配する。 -- [PMID: 25986904](2015) dbv clusterにあるregulatory genes dbv3, dbv4, dbv6についての調査。 これら遺伝子の転写は、培地でのA40926検出よりずっと早くから増加される。最も増えるのはdbv4。 dbv3, dbv4, dbv6のdisruption mutantを作成。dbv3 と dbv4 の不活化はA40926産生を消失したが、dbv6の不活化では影響がなかった。dbv4 mutantでのdbv3とdbv6の転写に変化はないが、db
- dbv32 dpgB (A4092_00380, AJ561198 70801-71442, +): putative enoyl-CoA hydratase. Dpg; 2.1 modification addition of extender units; EC 4.2.1.-
  PMID 12837387: The gene cluster for the biosynthesis of the glycopeptide antibiotic A40926 by nonomuraea species. (Chem Biol. , 2003) PMID 17873036: Phosphate-controlled regulator for the biosynthesis of the dalbavancin precursor A40926. (J Bacteriol. , 2007) PMID 25986904: Two Master Switch Regulators Trigger A40926 Biosynthesis in Nonomuraea sp. Strain ATCC 39727. (J Bacteriol. , 2015) Curator's comment: [PMID: 12837387](2003) Nonomuraea sp. ATCC39727由来A40926生合成gene clusterの同定論文。 A40926は半合成グリコペプチドdalbavancin (BI397 or MDL 62,397)の前駆体。 dbv ORF32: DpgB 配列解析のみ。ORFs 31-34は、dihydroxyphenylglycine (DPG)形成に必要なDpgA-Dと密接に関連している。 ----- このORFの発現を調節するタンパクについての報告 [PMID: 17873036](2007) dalbavancinの前駆体であるグリコペプチドA40926の生合成gene(dbv) clusterでコードされるDbv4は、putative helix-turn-helix DNA-binding motifを示し、S. griseusにおいてstreptomycin生合成のtranscriptional activatorであるStrRと配列が似ている。 dbv14-dbv8 and dbv30-dbv35 operonsとdbv4の発現は、リン酸によってnegativeに影響されることがRT-PCR と real-time RT-PCRにより確認された。 Dbv4をN末His-tagタンパクとして発現、精製。Dbv4とDbv4 ortholog Bbrは、dbv14 and dbv30のpromotersに結合したが、dbv4の上流には結合しなかった。また、Dbv4はbal clusterにある5つのBbr binding sitesのうち2つ(bbr, oxyA)に結合した。 よって、リン酸が調節するregulator Dbv4は、A40926生合成で2つの重要なステップ(3,5-dihydroxyphenylglycine生合成とheptapeptide骨格での仕立て反応)を支配する。 -- [PMID: 25986904](2015) dbv clusterにあるregulatory genes dbv3, dbv4, dbv6についての調査。 これら遺伝子の転写は、培地でのA40926検出よりずっと早くから増加される。最も増えるのはdbv4。 dbv3, dbv4, dbv6のdisruption mutantを作成。dbv3 と dbv4 の不活化はA40926産生を消失したが、dbv6の不活化では影響がなかった。dbv4 mutantでのdbv3とdbv6の転写に変化はないが、db
- dbv33 dpgC (A4092_00390, AJ561198 71439-72743, +): putative 3,5-dihydroxyphenylacetyl-CoA 1,2-dioxygenase. Dpg; 2.1 modification addition of extender units
  PMID 12837387: The gene cluster for the biosynthesis of the glycopeptide antibiotic A40926 by nonomuraea species. (Chem Biol. , 2003) PMID 17873036: Phosphate-controlled regulator for the biosynthesis of the dalbavancin precursor A40926. (J Bacteriol. , 2007) PMID 25986904: Two Master Switch Regulators Trigger A40926 Biosynthesis in Nonomuraea sp. Strain ATCC 39727. (J Bacteriol. , 2015) Curator's comment: [PMID: 12837387](2003) Nonomuraea sp. ATCC39727由来A40926生合成gene clusterの同定論文。 A40926は半合成グリコペプチドdalbavancin (BI397 or MDL 62,397)の前駆体。 dbv ORF33: DpgC 配列解析のみ。ORFs 31-34は、dihydroxyphenylglycine (DPG)形成に必要なDpgA-Dと密接に関連している。 ----- このORFの発現を調節するタンパクについての報告 [PMID: 17873036](2007) dalbavancinの前駆体であるグリコペプチドA40926の生合成gene(dbv) clusterでコードされるDbv4は、putative helix-turn-helix DNA-binding motifを示し、S. griseusにおいてstreptomycin生合成のtranscriptional activatorであるStrRと配列が似ている。 dbv14-dbv8 and dbv30-dbv35 operonsとdbv4の発現は、リン酸によってnegativeに影響されることがRT-PCR と real-time RT-PCRにより確認された。 Dbv4をN末His-tagタンパクとして発現、精製。Dbv4とDbv4 ortholog Bbrは、dbv14 and dbv30のpromotersに結合したが、dbv4の上流には結合しなかった。また、Dbv4はbal clusterにある5つのBbr binding sitesのうち2つ(bbr, oxyA)に結合した。 よって、リン酸が調節するregulator Dbv4は、A40926生合成で2つの重要なステップ(3,5-dihydroxyphenylglycine生合成とheptapeptide骨格での仕立て反応)を支配する。 -- [PMID: 25986904](2015) dbv clusterにあるregulatory genes dbv3, dbv4, dbv6についての調査。 これら遺伝子の転写は、培地でのA40926検出よりずっと早くから増加される。最も増えるのはdbv4。 dbv3, dbv4, dbv6のdisruption mutantを作成。dbv3 と dbv4 の不活化はA40926産生を消失したが、dbv6の不活化では影響がなかった。dbv4 mutantでのdbv3とdbv6の転写に変化はないが、db
- dbv34 dpgD (A4092_00400, AJ561198 72740-73537, +): putative enoyl-CoA hydratase. Dpg; 2.1 modification addition of extender units; EC 4.2.1.-
  PMID 12837387: The gene cluster for the biosynthesis of the glycopeptide antibiotic A40926 by nonomuraea species. (Chem Biol. , 2003) PMID 17873036: Phosphate-controlled regulator for the biosynthesis of the dalbavancin precursor A40926. (J Bacteriol. , 2007) PMID 25986904: Two Master Switch Regulators Trigger A40926 Biosynthesis in Nonomuraea sp. Strain ATCC 39727. (J Bacteriol. , 2015) Curator's comment: [PMID: 12837387](2003) Nonomuraea sp. ATCC39727由来A40926生合成gene clusterの同定論文。 A40926は半合成グリコペプチドdalbavancin (BI397 or MDL 62,397)の前駆体。 dbv ORF34: DpgD 配列解析のみ。ORFs 31-34は、dihydroxyphenylglycine (DPG)形成に必要なDpgA-Dと密接に関連している。 ----- このORFの発現を調節するタンパクについての報告 [PMID: 17873036](2007) dalbavancinの前駆体であるグリコペプチドA40926の生合成gene(dbv) clusterでコードされるDbv4は、putative helix-turn-helix DNA-binding motifを示し、S. griseusにおいてstreptomycin生合成のtranscriptional activatorであるStrRと配列が似ている。 dbv14-dbv8 and dbv30-dbv35 operonsとdbv4の発現は、リン酸によってnegativeに影響されることがRT-PCR と real-time RT-PCRにより確認された。 Dbv4をN末His-tagタンパクとして発現、精製。Dbv4とDbv4 ortholog Bbrは、dbv14 and dbv30のpromotersに結合したが、dbv4の上流には結合しなかった。また、Dbv4はbal clusterにある5つのBbr binding sitesのうち2つ(bbr, oxyA)に結合した。 よって、リン酸が調節するregulator Dbv4は、A40926生合成で2つの重要なステップ(3,5-dihydroxyphenylglycine生合成とheptapeptide骨格での仕立て反応)を支配する。 -- [PMID: 25986904](2015) dbv clusterにあるregulatory genes dbv3, dbv4, dbv6についての調査。 これら遺伝子の転写は、培地でのA40926検出よりずっと早くから増加される。最も増えるのはdbv4。 dbv3, dbv4, dbv6のdisruption mutantを作成。dbv3 と dbv4 の不活化はA40926産生を消失したが、dbv6の不活化では影響がなかった。dbv4 mutantでのdbv3とdbv6の転写に変化はないが、db
- dbv35 (A4092_00410, AJ561198 73534-74820, +): putative transporter. 4.3 transport
  PMID 12837387: The gene cluster for the biosynthesis of the glycopeptide antibiotic A40926 by nonomuraea species. (Chem Biol. , 2003) PMID 17873036: Phosphate-controlled regulator for the biosynthesis of the dalbavancin precursor A40926. (J Bacteriol. , 2007) PMID 25986904: Two Master Switch Regulators Trigger A40926 Biosynthesis in Nonomuraea sp. Strain ATCC 39727. (J Bacteriol. , 2015) Curator's comment: [PMID: 12837387](2003) Nonomuraea sp. ATCC39727由来A40926生合成gene clusterの同定論文。 A40926は半合成グリコペプチドdalbavancin (BI397 or MDL 62,397)の前駆体。 dbv ORF35: membrane ion antiporter 配列解析のみ。 ----- このORFの発現調節についての報告 [PMID: 17873036](2007) dalbavancinの前駆体であるグリコペプチドA40926の生合成gene(dbv) clusterでコードされるDbv4は、putative helix-turn-helix DNA-binding motifを示し、S. griseusにおいてstreptomycin生合成のtranscriptional activatorであるStrRと配列が似ている。 dbv14-dbv8 and dbv30-dbv35 operonsとdbv4の発現は、リン酸によってnegativeに影響されることがRT-PCR と real-time RT-PCRにより確認された。 Dbv4をN末His-tagタンパクとして発現、精製。Dbv4とDbv4 ortholog Bbrは、dbv14 and dbv30のpromotersに結合したが、dbv4の上流には結合しなかった。また、Dbv4はbal clusterにある5つのBbr binding sitesのうち2つ(bbr, oxyA)に結合した。 よって、リン酸が調節するregulator Dbv4は、A40926生合成で2つの重要なステップ(3,5-dihydroxyphenylglycine生合成とheptapeptide骨格での仕立て反応)を支配する。 -- [PMID: 25986904](2015) dbv clusterにあるregulatory genes dbv3, dbv4, dbv6についての調査。 これら遺伝子の転写は、培地でのA40926検出よりずっと早くから増加される。最も増えるのはdbv4。 dbv3, dbv4, dbv6のdisruption mutantを作成。dbv3 と dbv4 の不活化はA40926産生を消失したが、dbv6の不活化では影響がなかった。dbv4 mutantでのdbv3とdbv6の転写に変化はないが、dbv14とdbv30の転写は大きく減った(data not shown)。 dbv3の不活化株と過剰発現
- dbv36 (A4092_00420, AJ561198 75642-74887, -): putative type II thioesterase. type II thioesterase; 1.4 Other
  PMID 12837387: The gene cluster for the biosynthesis of the glycopeptide antibiotic A40926 by nonomuraea species. (Chem Biol. , 2003) PMID 17873036: Phosphate-controlled regulator for the biosynthesis of the dalbavancin precursor A40926. (J Bacteriol. , 2007) PMID 25986904: Two Master Switch Regulators Trigger A40926 Biosynthesis in Nonomuraea sp. Strain ATCC 39727. (J Bacteriol. , 2015) Curator's comment: [PMID: 12837387](2003) Nonomuraea sp. ATCC39727由来A40926生合成gene clusterの同定論文。 A40926は半合成グリコペプチドdalbavancin (BI397 or MDL 62,397)の前駆体。 dbv ORF36: thioesterase 配列解析のみ。 ----- このORFの発現調節についての報告 [PMID: 17873036](2007) リン酸による遺伝子発現への影響がRT-PCRで調査されている。dbv36は影響を受けない。 -- [PMID: 25986904](2015) dbv clusterにあるregulatory genes dbv3, dbv4, dbv6についての調査。 dbv3の不活化株と過剰発現株からRNAを抽出してqRT-PCR解析した結果と既に確立されているオペロン構造から、Dbv3は6つのオペロン(dbv2-dbv1, dbv14-dbv8, dbv17-dbv15, dbv21-dbv20, dbv24-dbv28, dbv30-dbv35)と4つのmonocistronic transcription units dbv4, dbv29, dbv36, dbv37のpositive regulatorとして働くことが示された。 Related Reference ACC Q7BUF9 NITE Rifam_00540 PmId PMID 19103602: Structure and functional analysis of RifR, the type II thioesterase from the rifamycin biosynthetic pathway. (J Biol Chem. , 2009) Curator's comment: BLAST id47% Amycolatopsis mediterranei_rifR RifR [Rifam_00540]type II thioesterase RifRは、acyl-CoAsよりもacyl carrier domainのphosphopantetheinyl armからのacyl unitsを加水分解する(Steady-state kinetics)。 helical lidの運動が、RifR active siteへの基質のアクセスを調節する(立体構造解析)。 RifRがCoA基質よりACP基質への反応を好むことは、type II thioesteraseが
- dbv37 hpgT (A4092_00430, AJ561198 75810-77096, +): putative aminotransferase. Hpg Dpg; 2.1 modification addition of extender units; EC 2.6.1.-
  PMID 12837387: The gene cluster for the biosynthesis of the glycopeptide antibiotic A40926 by nonomuraea species. (Chem Biol. , 2003) PMID 17873036: Phosphate-controlled regulator for the biosynthesis of the dalbavancin precursor A40926. (J Bacteriol. , 2007) PMID 25986904: Two Master Switch Regulators Trigger A40926 Biosynthesis in Nonomuraea sp. Strain ATCC 39727. (J Bacteriol. , 2015) Curator's comment: [PMID: 12837387](2003) Nonomuraea sp. ATCC39727由来A40926生合成gene clusterの同定論文。 A40926は半合成グリコペプチドdalbavancin (BI397 or MDL 62,397)の前駆体。 dbv ORF37: HpgT 配列解析のみ。 --- [PMID: 17873036](2007) リン酸による遺伝子発現への影響がRT-PCRで調査されている。dbv37は影響を受けない。 --- [PMID: 25986904](2015) dbv clusterにあるregulatory genes dbv3, dbv4, dbv6についての調査。 dbv3の不活化株と過剰発現株からRNAを抽出してqRT-PCR解析した結果と既に確立されているオペロン構造から、Dbv3は6つのオペロン(dbv2-dbv1, dbv14-dbv8, dbv17-dbv15, dbv21-dbv20, dbv24-dbv28, dbv30-dbv35)と4つのmonocistronic transcription units dbv4, dbv29, dbv36, dbv37のpositive regulatorとして働くことが示された。 Related Reference ACC O52815 NITE Chlor_00180 PmId PMID 11137816: Biosynthesis of L-p-hydroxyphenylglycine, a non-proteinogenic amino acid constituent of peptide antibiotics. (Chem Biol. , 2000) Curator's comment: BLAST id79% Amycolatopsis orientalis PCZA361.25 --- [PMID: 11137816](2000) L-p-hydroxyphenylglycine(Hpg)はvancomycinグループの抗生物質のaglyconeで構造的役割をする。L-Hpgを生合成する経路に提唱された酵素の特徴づけを、chloroeremomycin生合成gene clusterのタンパクで確認している。 ORF17は多くのamino acid transaminasesに配列相同性があるので、p-hydroxybenzoylformate → L-Hpgへの変換を触媒するp-hydroxyphenylglycine
- A4092_00440 (A4092_00440, AJ561198 77423-77842, +): 
- A4092_00450 (A4092_00450, AJ561198 77990-78658, +): 
- A4092_00460 (A4092_00460, AJ561198 78655-79155, +): 
- A4092_00470 (A4092_00470, AJ561198 80188-79142, -): 
- A4092_00480 (A4092_00480, AJ561198 81178-80333, -): 
- A4092_00490 (A4092_00490, AJ561198 81706-83250, +): 
- A4092_00500 (A4092_00500, AJ561198 84547-83696, -): 
- A4092_00510 (A4092_00510, AJ561198 85538-84588, -): 
- A4092_00520 (A4092_00520, AJ561198 86311-85535, -): 
- A4092_00530 (A4092_00530, AJ561198 87483-86308, -): 
- A4092_00540 (A4092_00540, AJ561198 88129-87476, -): 

PKS Type: A: NRPS, B: TypeIII
Starter Unit: B: malonyl-CoA
Chain Length: B: 4
Sugar Unit: N-acyl-aminoglucuronic acid, 6'-O-acetyl-D-mannose
Classification: Glycopeptide(teicoplanin-type)
Activity: Antibacterial
Composition: PA: C84H88Cl2N8O30, A40926

References
The gene cluster for the biosynthesis of the glycopeptide antibiotic A40926 by nonomuraea species. Sosio M, Stinchi S, Beltrametti F, Lazzarini A, Donadio S. Chem Biol. 10 (2003) 541-9, PMID 12837387
Tailoring of glycopeptide scaffolds by the acyltransferases from the teicoplanin and A-40,926 biosynthetic operons. Kruger RG, Lu W, Oberthur M, Tao J, Kahne D, Walsh CT. Chem Biol. 12 (2005) 131-40, PMID 15664522
Comparative analysis and insights into the evolution of gene clusters for glycopeptide antibiotic biosynthesis. Donadio S, Sosio M, Stegmann E, Weber T, Wohlleben W. Mol Genet Genomics. 274 (2005) 40-50, PMID 16007453
A derivative of the glycopeptide A40926 produced by inactivation of the beta-hydroxylase gene in Nonomuraea sp. ATCC39727. Stinchi S, Carrano L, Lazzarini A, Feroggio M, Grigoletto A, Sosio M, Donadio S. FEMS Microbiol Lett. 256 (2006) 229-35, PMID 16499611
Understanding and manipulating glycopeptide pathways: the example of the dalbavancin precursor A40926. Sosio M, Donadio S. J Ind Microbiol Biotechnol. 33 (2006) 569-76, PMID 16761167
Glycopeptide biosynthesis: Dbv21/Orf2 from dbv/tcp gene clusters are N-Ac-Glm teicoplanin pseudoaglycone deacetylases and Orf15 from cep gene cluster is a Glc-1-P thymidyltransferase. Ho JY, Huang YT, Wu CJ, Li YS, Tsai MD, Li TL. J Am Chem Soc. 128 (2006) 13694-5, PMID 17044690
Phosphate-controlled regulator for the biosynthesis of the dalbavancin precursor A40926. Alduina R, Lo Piccolo L, D'Alia D, Ferraro C, Gunnarsson N, Donadio S, Puglia AM. J Bacteriol. 189 (2007) 8120-9, PMID 17873036
A unique flavin mononucleotide-linked primary alcohol oxidase for glycopeptide A40926 maturation. Li YS, Ho JY, Huang CC, Lyu SY, Lee CY, Huang YT, Wu CJ, Chan HC, Huang CJ, Hsu NS, Tsai MD, Li TL. J Am Chem Soc. 129 (2007) 13384-5, PMID 17935335
Crystal structures of lipoglycopeptide antibiotic deacetylases: implications for the biosynthesis of A40926 and teicoplanin. Zou Y, Brunzelle JS, Nair SK. Chem Biol. 15 (2008) 533-45, PMID 18559264
Novel mechanism of glycopeptide resistance in the A40926 producer Nonomuraea sp. ATCC 39727. Marcone GL, Beltrametti F, Binda E, Carrano L, Foulston L, Hesketh A, Bibb M, Marinelli F. Antimicrob Agents Chemother. 54 (2010) 2465-72, PMID 20308385
Improved production of A40926 by Nonomuraea sp. through deletion of a pathway-specific acetyltransferase. Sosio M, Canavesi A, Stinchi S, Donadio S. Appl Microbiol Biotechnol. 87 (2010) 1633-8, PMID 20414653
Interception of teicoplanin oxidation intermediates yields new antimicrobial scaffolds. Liu YC, Li YS, Lyu SY, Hsu LJ, Chen YH, Huang YT, Chan HC, Huang CJ, Chen GH, Chou CC, Tsai MD, Li TL. Nat Chem Biol. 7 (2011) 304-9, PMID 21478878
Characterization of VanYn, a novel D,D-peptidase/D,D-carboxypeptidase involved in glycopeptide antibiotic resistance in Nonomuraea sp. ATCC 39727. Binda E, Marcone GL, Pollegioni L, Marinelli F. FEBS J. 279 (2012) 3203-13, PMID 22788848
Streptomyces spp. as efficient expression system for a D,D-peptidase/D,D-carboxypeptidase involved in glycopeptide antibiotic resistance. Binda E, Marcone GL, Berini F, Pollegioni L, Marinelli F. BMC Biotechnol. 13 (2013) 24, PMID 23497129
Glycopeptide antibiotic biosynthesis. Yim G, Thaker MN, Koteva K, Wright G. J Antibiot (Tokyo). 67 (2014) 31-41, PMID 24220108
Relationship between glycopeptide production and resistance in the actinomycete Nonomuraea sp. ATCC 39727. Marcone GL, Binda E, Carrano L, Bibb M, Marinelli F. Antimicrob Agents Chemother. 58 (2014) 5191-201, PMID 24957828
Multiple complexes of long aliphatic N-acyltransferases lead to synthesis of 2,6-diacylated/2-acyl-substituted glycopeptide antibiotics, effectively killing vancomycin-resistant enterococcus. Lyu SY, Liu YC, Chang CY, Huang CJ, Chiu YH, Huang CM, Hsu NS, Lin KH, Wu CJ, Tsai MD, Li TL. J Am Chem Soc. 136 (2014) 10989-95, PMID 25095906
Addendum: Interception of teicoplanin oxidation intermediates yields new antimicrobial scaffolds. Liu YC, Li YS, Lyu SY, Hsu LJ, Chen YH, Huang YT, Chan HC, Huang CJ, Chen GH, Chou CC, Tsai MD, Li TL. Nat Chem Biol. 11 (2015) 361, PMID 25885959
Two Master Switch Regulators Trigger A40926 Biosynthesis in Nonomuraea sp. Strain ATCC 39727. Lo Grasso L, Maffioli S, Sosio M, Bibb M, Puglia AM, Alduina R. J Bacteriol. 197 (2015) 2536-44, PMID 25986904